Regulon: Svir_39240 regulon
Organism: Nakamurella multipartita DSM 44233
Source: RegPrecise 3
Regulator type: Transcription factor
Size: 3 genes in 1 operons
Method: comparative genomics reconstruction; positions are relative to the first gene's start codon
Biological process: Multidrug resistance; Multidrug efflux
Regulator family: GntR/Others
Regulator locus tag: Namu_4757
Regulog: Svir_39240 - Frankineae/Propionibacterineae/Pseudonocardiaceae

Regulated operons:
Operon Svir_39240-lp_2743-lp_2744
  Site: ATGGGTACATTAGTGGAGTAACTAACCACT at -43 (score 5.8)
  Svir_39240 (Namu_4757): Transcriptional regulator, GntR family
  lp_2743 (Namu_4756): ABC-type multidrug transport system, ATPase component
  lp_2744 (Namu_4755): ABC-type multidrug transport system, permease component
